lipopolysaccharide, E coli O55-B5
Bos taurus, Comparative Toxicogenomics Database, MeSH C482199

Lipopolysaccharide, E coli O55-B5 results in increased expression of protein:
- CRP, CSF2, CXCL8, HDAC2, IL17A, IL22, TGFB1 (PMID 32770857)

Lipopolysaccharide, E coli O55-B5 results in increased expression of mRNA:
- HDAC1, HDAC2, HDAC3, HDAC6, HDAC7, PTX3 (PMID 32770857)

Lipopolysaccharide, E coli O55-B5 results in increased secretion of protein:
- CCL2, IFNG, TNF (PMID 32770857)

Lipopolysaccharide, E coli O55-B5 results in decreased activity of protein:
- CAT (PMID 32770857)

Lipopolysaccharide, E coli O55-B5 results in decreased secretion of protein:
- IL10 (PMID 32770857)

Lipopolysaccharide, E coli O55-B5 results in decreased expression of protein:
- IL4 (PMID 32770857)

Interactions in context:
- astaxanthine inhibits the reaction [lipopolysaccharide, E coli O55-B5 results in decreased activity of CAT protein] (PMID 32770857)
- astaxanthine inhibits the reaction [lipopolysaccharide, E coli O55-B5 results in increased secretion of CCL2 protein] (PMID 32770857)
- [lipopolysaccharide, E coli O55-B5 co-treated with FSHB protein] results in decreased expression of CD14 mRNA (PMID 22771338)
- astaxanthine inhibits the reaction [lipopolysaccharide, E coli O55-B5 results in increased expression of CRP protein] (PMID 32770857)
- tubastatin A inhibits the reaction [lipopolysaccharide, E coli O55-B5 results in increased expression of CRP protein] (PMID 32770857)
- astaxanthine inhibits the reaction [lipopolysaccharide, E coli O55-B5 results in increased expression of CSF2 protein] (PMID 32770857)
- tubastatin A inhibits the reaction [lipopolysaccharide, E coli O55-B5 results in increased expression of CSF2 protein] (PMID 32770857)
- astaxanthine inhibits the reaction [lipopolysaccharide, E coli O55-B5 results in increased expression of CXCL8 protein] (PMID 32770857)
- tubastatin A inhibits the reaction [lipopolysaccharide, E coli O55-B5 results in increased expression of CXCL8 protein] (PMID 32770857)
- [lipopolysaccharide, E coli O55-B5 co-treated with FSHB protein] results in decreased expression of LY96 mRNA (PMID 22771338)
- [lipopolysaccharide, E coli O55-B5 co-treated with FSHB protein] results in decreased expression of NOD1 mRNA (PMID 22771338)
- [lipopolysaccharide, E coli O55-B5 co-treated with FSHB protein] results in decreased expression of TLR4 mRNA (PMID 22771338)
- astaxanthine inhibits the reaction [lipopolysaccharide, E coli O55-B5 results in increased expression of HDAC1 mRNA] (PMID 32770857)
- astaxanthine inhibits the reaction [lipopolysaccharide, E coli O55-B5 results in increased expression of HDAC2 mRNA] (PMID 32770857)
- astaxanthine inhibits the reaction [lipopolysaccharide, E coli O55-B5 results in increased expression of HDAC2 protein] (PMID 32770857)
- pyrrolidine dithiocarbamic acid inhibits the reaction [lipopolysaccharide, E coli O55-B5 results in increased expression of HDAC2 protein] (PMID 32770857)
- astaxanthine inhibits the reaction [lipopolysaccharide, E coli O55-B5 results in increased expression of HDAC3 mRNA] (PMID 32770857)
- astaxanthine inhibits the reaction [lipopolysaccharide, E coli O55-B5 results in increased expression of HDAC6 mRNA] (PMID 32770857)
- astaxanthine inhibits the reaction [lipopolysaccharide, E coli O55-B5 results in increased expression of HDAC7 mRNA] (PMID 32770857)
- astaxanthine inhibits the reaction [lipopolysaccharide, E coli O55-B5 results in increased secretion of IFNG protein] (PMID 32770857)
- astaxanthine inhibits the reaction [lipopolysaccharide, E coli O55-B5 results in decreased secretion of IL10 protein] (PMID 32770857)
- astaxanthine inhibits the reaction [lipopolysaccharide, E coli O55-B5 results in increased expression of IL17A protein] (PMID 32770857)
- tubastatin A inhibits the reaction [lipopolysaccharide, E coli O55-B5 results in increased expression of IL17A protein] (PMID 32770857)
- astaxanthine inhibits the reaction [lipopolysaccharide, E coli O55-B5 results in increased expression of IL22 protein] (PMID 32770857)
- tubastatin A inhibits the reaction [lipopolysaccharide, E coli O55-B5 results in increased expression of IL22 protein] (PMID 32770857)
- astaxanthine inhibits the reaction [lipopolysaccharide, E coli O55-B5 results in decreased expression of IL4 protein] (PMID 32770857)
- tubastatin A inhibits the reaction [lipopolysaccharide, E coli O55-B5 results in decreased expression of IL4 protein] (PMID 32770857)
- astaxanthine inhibits the reaction [lipopolysaccharide, E coli O55-B5 results in increased expression of and results in increased secretion of IL6 protein] (PMID 32770857)
- lipopolysaccharide, E coli O55-B5 results in increased expression of and results in increased secretion of IL6 protein (PMID 32770857)
- astaxanthine inhibits the reaction [lipopolysaccharide, E coli O55-B5 results in increased expression of PTX3 mRNA] (PMID 32770857)
- astaxanthine inhibits the reaction [lipopolysaccharide, E coli O55-B5 results in increased expression of TGFB1 protein] (PMID 32770857)
- astaxanthine inhibits the reaction [lipopolysaccharide, E coli O55-B5 results in increased secretion of TNF protein] (PMID 32770857)

Effects on cell and tissue processes:
- astaxanthine inhibits the reaction [[lipopolysaccharide, E coli O55-B5 affects glutathione metabolic process] which results in decreased abundance of Glutathione], in Mammary Glands, Animal, Epithelial Cells, Cells, Cultured (PMID 32770857)
- lipopolysaccharide, E coli O55-B5 affects glutathione metabolic process, in Mammary Glands, Animal, Epithelial Cells, Cells, Cultured (PMID 32770857)
- [lipopolysaccharide, E coli O55-B5 affects glutathione metabolic process] which results in decreased abundance of Glutathione, in Mammary Glands, Animal, Epithelial Cells, Cells, Cultured (PMID 32770857)
- astaxanthine inhibits the reaction [lipopolysaccharide, E coli O55-B5 results in decreased histone acetyltransferase activity], in Mammary Glands, Animal, Epithelial Cells, Cells, Cultured (PMID 32770857)
- lipopolysaccharide, E coli O55-B5 results in decreased histone acetyltransferase activity, in Mammary Glands, Animal, Epithelial Cells, Cells, Cultured (PMID 32770857)
- pyrrolidine dithiocarbamic acid inhibits the reaction [lipopolysaccharide, E coli O55-B5 results in decreased histone acetyltransferase activity], in Mammary Glands, Animal, Epithelial Cells, Cells, Cultured (PMID 32770857)
- astaxanthine inhibits the reaction [lipopolysaccharide, E coli O55-B5 results in increased histone deacetylase activity], in Mammary Glands, Animal, Epithelial Cells, Cells, Cultured (PMID 32770857)
- lipopolysaccharide, E coli O55-B5 results in increased histone deacetylase activity, in Mammary Glands, Animal, Epithelial Cells, Cells, Cultured (PMID 32770857)
- pyrrolidine dithiocarbamic acid inhibits the reaction [lipopolysaccharide, E coli O55-B5 results in increased histone deacetylase activity], in Mammary Glands, Animal, Epithelial Cells, Cells, Cultured (PMID 32770857)
- astaxanthine inhibits the reaction [[lipopolysaccharide, E coli O55-B5 affects lipid catabolic process] which results in increased abundance of Malondialdehyde], in Mammary Glands, Animal, Epithelial Cells, Cells, Cultured (PMID 32770857)
- lipopolysaccharide, E coli O55-B5 affects lipid catabolic process, in Mammary Glands, Animal, Epithelial Cells, Cells, Cultured (PMID 32770857)
- [lipopolysaccharide, E coli O55-B5 affects lipid catabolic process] which results in increased abundance of Malondialdehyde, in Mammary Glands, Animal, Epithelial Cells, Cells, Cultured (PMID 32770857)
- astaxanthine inhibits the reaction [[lipopolysaccharide, E coli O55-B5 affects nitric oxide metabolic process] which results in increased abundance of Nitric Oxide], in Mammary Glands, Animal, Epithelial Cells, Cells, Cultured (PMID 32770857)
- lipopolysaccharide, E coli O55-B5 affects nitric oxide metabolic process, in Mammary Glands, Animal, Epithelial Cells, Cells, Cultured (PMID 32770857)
- [lipopolysaccharide, E coli O55-B5 affects nitric oxide metabolic process] which results in increased abundance of Nitric Oxide, in Mammary Glands, Animal, Epithelial Cells, Cells, Cultured (PMID 32770857)
- astaxanthine inhibits the reaction [lipopolysaccharide, E coli O55-B5 results in decreased superoxide dismutase activity], in Mammary Glands, Animal, Epithelial Cells, Cells, Cultured (PMID 32770857)
- lipopolysaccharide, E coli O55-B5 results in decreased superoxide dismutase activity, in Mammary Glands, Animal, Epithelial Cells, Cells, Cultured (PMID 32770857)
